Organism: Homo sapiens
Source: CellPhoneDB v5

Ligand -> receptor pairs (+ joins subunits):
- LAMC1 -> ITGB1+ITGA2 (ligand-receptor)
- LAMC1 -> ITGB1+ITGA6 (ligand-receptor)
- LAMC1 -> ITGB1+ITGA7 (ligand-receptor)
- LAMC1 -> ITGAV+ITGB3 (ligand-receptor)
- LAMA3 -> ITGB1+ITGA3 (ligand-receptor)

Ligand-side genes: LAMA3 (Laminin subunit alpha-3); LAMC1 (Laminin subunit gamma-1)
Receptor genes: ITGA2 (Integrin alpha-2); ITGA3 (Integrin alpha-3); ITGA6 (Integrin alpha-6); ITGA7 (Integrin alpha-7); ITGAV (Integrin alpha-V); ITGB1 (Integrin beta-1); ITGB3 (Integrin beta-3)

Signalling family: Adhesion by Laminin